TUBB2B: pathway-derived functional interactions
Reactome functional interaction network. Organism: Homo sapiens.

- TUBB2B is acted on by [catalysis, same complex] HTT.
- TUBB2B is functionally linked, without direction, to [same complex, shared input] CCT2, CCT3, CCT4, CCT5, CCT6A, CCT7, CCT8, PFDN1, PFDN2, PFDN4, PFDN5, PFDN6, TBCA, TBCC, TBCD, TBCE, TCP1, TUBA1A, TUBA1B, TUBA1C, TUBA3D, TUBA3E, TUBA4A, TUBA4B, TUBA8, TUBAL3, VBP1.
- TUBB2B is functionally linked, without direction, to [same complex] DCTN1, DNAH3, DNAH5, DNAH7, DNAH8, DNAI2, DNAL4, DYNC1H1, DYNC1I1, DYNC1I2, DYNC1LI1, DYNC1LI2, DYNLL1, DYNLL2, HAP1.
- TUBB2B is inhibited by (-) [inhibition] ARL2.